Regulon: GloR regulon
Species: Thermotoga sp. RQ2
Database: RegPrecise 3
Biological process: Fucose-glucose oligosaccharide utilization
Regulator family: LacI
Regulator locus tag: TRQ2_0632
Regulog: GloR - Thermotogales
Regulator type: Transcription factor
Regulation mode: repressor
Size: 9 genes in 2 operons
Method: comparative genomics reconstruction; positions are relative to the first gene's start codon

Regulated operons:
Operon gloR
  Site: TACGCAAACGTTTGCTTA at -82 (score 6.4)
  gloR (TRQ2_0632): Predicted fucose-glucose oligosaccharide utilization regulator, LacI family
Operon gloE-gloF-gloG-gloK-gloL-cel74-fucA-fucI
  Site: TAAGCAAACGTTTGCGTA at -173 (score 6.4)
  gloE (TRQ2_0631): Putative fucose-glucose oligosaccharide ABC transport system, sugar-binding protein
  gloF (TRQ2_0630): Putative fucose-glucose oligosaccharide ABC transport system, permease protein 1
  gloG (TRQ2_0629): Putative fucose-glucose oligosaccharide ABC transport system, permease protein 2
  gloK (TRQ2_0628): Putative fucose-glucose oligosaccharide ABC transport system, ATP-binding protein 1
  gloL (TRQ2_0627): Putative fucose-glucose oligosaccharide ABC transport system, ATP-binding protein 2
  cel74 (TRQ2_0626): extracellular endo-1,4-glucanase
  fucA (TRQ2_0625): Alpha-L-fucosidase (EC 3.2.1.51)
  fucI (TRQ2_0624): Putative L-fucose isomerase
